MNXR113890: all-trans-10'-apo-beta-carotenal:O2 oxidoreductase (13,14-cleaving)

Reaction: all-trans-10'-apo-beta-carotenal + O2 = 13-apo-beta-carotenone + (2E,4E,6E)-4-methylocta-2,4,6-trienedial
Mass and charge balanced.
EC numbers: 1.13.11.70 (all-trans-10'-apo-beta-carotenal 13,14-cleaving dioxygenase)

The same reaction in each source database:
- KEGG R10560 (all-trans-10'-apo-beta-carotenal:O2 oxidoreductase (13,14-cleaving)): all-trans-10'-Apo-beta-carotenal + Oxygen <=> 13-Apo-beta-carotenone + (2E,4E,6E)-4-Methylocta-2,4,6-trienedial
- MetaCyc RXN-12393 (all-trans-beta-apo-10'-carotenal 13,14-cleaving dioxygenase): all-trans-10'-apo-beta-carotenal + dioxygen => 13-apo-beta-carotenone + (2E,4E,6E)-4-methylocta-2,4,6-trienedial
- Rhea 26401: all-trans-10'-apo-beta-carotenal + O2 = (2E,4E,6E)-4-methylocta-2,4,6-trienedial + 13-apo-beta-carotenone
- ModelSEED rxn22862 (RXN-12393.c; all-trans-10'-apo-beta-carotenal:O2 oxidoreductase (13,14-cleaving); all-trans-beta-apo-10'-carotenal 13,14-cleaving dioxygenase): O2 + beta-apo-10'-carotenal = 13'-apo-beta-carotenone + (2E,4E,6E)-4-methylocta-2,4,6-trienedial
